Curated chemical-gene interactions, Comparative Toxicogenomics Database
Organism: Homo sapiens

The compound results in decreased expression of mRNA:
- BCL2, BIRC5, CCND1, IL6, MYC, PTGS2, TNF (PMID 32886819)
- MIR34A (PMID 35085590)

The compound results in increased activity of protein:
- CASP8, CASP9 (PMID 32886819)
- CASP3 (PMID 35085590)

The compound results in increased expression of protein:
- FOXP2, SPRY2 (PMID 36988377)
- PTPN4 (PMID 35085590)

The compound results in increased expression of mRNA:
- BAX, CASP3 (PMID 32886819)

The compound results in increased cleavage of protein:
- CASP3, PARP1 (PMID 30672053)

The compound results in decreased phosphorylation of protein:
- MAPK1, MAPK3 (PMID 32886819)

The compound results in decreased activity of protein:
- CAT (PMID 32886819)

The compound results in decreased expression of:
- MIR122 (PMID 36988377)

The compound results in decreased expression of protein:
- MYCN (PMID 30672053)

Interactions in context:
- Acetylcysteine inhibits the reaction [the compound results in increased activity of CASP3 protein] (PMID 35085590)
- MIR34A mRNA inhibits the reaction [the compound results in increased activity of CASP3 protein] (PMID 35085590)
- MYCN protein inhibits the reaction [the compound results in increased cleavage of CASP3 protein] (PMID 30672053)
- PTPN4 protein affects the reaction [the compound results in increased activity of CASP3 protein] (PMID 35085590)
- the compound affects the expression of and affects the phosphorylation of JAK2 protein (PMID 32886819)
- MIR34A mRNA inhibits the reaction [the compound results in increased expression of PTPN4 protein] (PMID 35085590)
- the compound results in decreased expression of and results in decreased stability of MYCN mRNA (PMID 30672053)
- MYCN protein inhibits the reaction [the compound results in increased cleavage of PARP1 protein] (PMID 30672053)
- MYCN results in decreased susceptibility to the compound (PMID 30672053)
- the compound affects the expression of and affects the phosphorylation of STAT3 protein (PMID 32886819)

Effects on cell and tissue processes:
- Acetylcysteine inhibits the reaction [the compound results in increased apoptotic process], in Thyroid Gland, Cell Line, Tumor (PMID 35085590)
- the compound results in increased apoptotic process, in Thyroid Gland, Cell Line, Tumor (PMID 32886819, 35085590)
- MIR34A mRNA inhibits the reaction [the compound results in increased apoptotic process], in Thyroid Gland, Cell Line, Tumor (PMID 35085590)
- PTPN4 protein affects the reaction [the compound results in increased apoptotic process], in Thyroid Gland, Cell Line, Tumor (PMID 35085590)
- the compound results in decreased cell population proliferation, in K562 Cells (PMID 25239662)
- the compound results in decreased cellular metabolic process, in Thyroid Gland, Cell Line, Tumor (PMID 32886819, 35085590)
- the compound affects glutathione metabolic process, in Thyroid Gland, Cell Line, Tumor (PMID 32886819)
- [the compound affects glutathione metabolic process] which results in decreased abundance of Glutathione, in Thyroid Gland, Cell Line, Tumor (PMID 32886819)
- the compound affects lipid catabolic process, in Thyroid Gland, Cell Line, Tumor (PMID 32886819)
- [the compound affects lipid catabolic process] which results in increased abundance of Thiobarbituric Acid Reactive Substances, in Thyroid Gland, Cell Line, Tumor (PMID 32886819)
- the compound results in increased negative regulation of cell growth, in MDA-MB-231 Cells, Cell Line, Tumor (PMID 36988377)
- the compound results in increased negative regulation of cell population proliferation, in Retina, Cell Line, Tumor (PMID 30672053)
- the compound results in increased negative regulation of cell population proliferation, in MDA-MB-231 Cells, Cell Line, Tumor (PMID 36988377)
- MYCN inhibits the reaction [the compound results in increased negative regulation of cell population proliferation], in Retina, Cell Line, Tumor (PMID 30672053)
- the compound results in increased positive regulation of apoptotic process, in Retina, Cell Line, Tumor (PMID 30672053)
- MYCN inhibits the reaction [the compound results in increased positive regulation of apoptotic process], in Retina, Cell Line, Tumor (PMID 30672053)
- Acetylcysteine inhibits the reaction [[the compound affects reactive oxygen species metabolic process] which results in increased abundance of Reactive Oxygen Species], in Thyroid Gland, Cell Line, Tumor, Intracellular Space (PMID 35085590)
- the compound affects reactive oxygen species metabolic process, in Thyroid Gland, Cell Line, Tumor, Intracellular Space (PMID 32886819, 35085590)
- [the compound affects reactive oxygen species metabolic process] which results in increased abundance of Reactive Oxygen Species, in Thyroid Gland, Cell Line, Tumor, Intracellular Space (PMID 32886819, 35085590)
- MIR34A mRNA inhibits the reaction [[the compound affects reactive oxygen species metabolic process] which results in increased abundance of Reactive Oxygen Species], in Thyroid Gland, Cell Line, Tumor, Intracellular Space (PMID 35085590)
- PTPN4 protein affects the reaction [[the compound affects reactive oxygen species metabolic process] which results in increased abundance of Reactive Oxygen Species], in Thyroid Gland, Cell Line, Tumor, Intracellular Space (PMID 35085590)
- the compound affects regulation of mitochondrial membrane potential, in Thyroid Gland, Cell Line, Tumor, Mitochondrial Membranes (PMID 32886819)
- the compound results in decreased superoxide dismutase activity, in Thyroid Gland, Cell Line, Tumor (PMID 32886819)

Compound: crocin (MeSH C029036)
